Valine
Homo sapiens, Comparative Toxicogenomics Database, MeSH D014633

Interactions in context:
- APP protein mutant form results in increased abundance of Valine (PMID 39172838)
- PF-06840003 inhibits the reaction [APP protein mutant form results in increased abundance of Valine] (PMID 39172838)
- MAPT protein mutant form results in increased abundance of Valine (PMID 39172838)
- PF-06840003 inhibits the reaction [MAPT protein mutant form results in increased abundance of Valine] (PMID 39172838)

Effects on cell and tissue processes:
- [malaoxon results in increased alpha-amino acid metabolic process] which results in increased abundance of Valine, in Hep G2 Cells (PMID 30673264)
- [Uranium affects amino acid biosynthetic process] which results in increased secretion of Valine, in Kidney Tubules, Proximal, Epithelial Cells, Cell Line (PMID 35525329)
- [[Melatonin co-treated with ortho-topolin riboside] affects amino acid metabolic process] which results in decreased abundance of Valine, in A549 Cells (PMID 38325522)
- [[Melatonin co-treated with ortho-topolin riboside] affects amino acid metabolic process] which results in decreased abundance of Valine, in Lung, Cell Line, Tumor (PMID 38325522)
- [Methotrexate affects amino acid metabolic process] which results in increased abundance of Valine, in Lymphocytes, Cell Line, Tumor (PMID 36531023)
- [mono-(2-ethylhexyl)phthalate affects amino acid metabolic process] which results in decreased abundance of Valine, in Adipocytes (PMID 22017230)
- [ortho-topolin riboside affects amino acid metabolic process] which affects the abundance of Valine, in Lung, Cell Line, Tumor (PMID 35066937)
- [ortho-topolin riboside affects amino acid metabolic process] which results in decreased abundance of Valine, in Lung, Cell Line, Tumor (PMID 38325522)
- [ortho-topolin riboside affects amino acid metabolic process] which results in increased abundance of Valine, in Lung, Cell Line (PMID 35066937)
- [sodium arsenite affects amino acid metabolic process] which results in decreased abundance of Valine, in Hep G2 Cells (PMID 38734222)
- [[Polystyrenes results in increased abundance of Microplastics] which affects metabolic process] which results in increased abundance of Valine, in Liver, Epithelial Cells, Cell Line, Transformed (PMID 38065500)
- [Propofol affects valine metabolic process] which results in increased abundance of Valine, in Ovary, Cell Line, Tumor (PMID 36207479)
- [Sevoflurane affects valine metabolic process] which results in increased abundance of Valine, in Ovary, Cell Line, Tumor (PMID 36207479)
